Ortholog: interference hedgohog
KEGG ortholog K20244
Symbol: IHOG

## Pathways
* Hedgehog signaling pathway - fly (map04341)

## Genes in model organisms
* Drosophila melanogaster (fruit fly): ihog

## Cross-references
* GO: 0008158 0008201 0097108

## References
* Yao S et al. The ihog cell-surface proteins bind Hedgehog and mediate pathway activation. Cell 125:343-57 (2006) doi:10.1016/j.cell.2006.02.040
